# Retinoid isomerohydrolase (gene RPE65, UniProt Q91ZQ5, HMDBP13942); also called All-trans-retinyl-palmitate hydrolase, Lutein isomerase, Meso-zeaxanthin isomerase, Retinal pigment epithelium-specific 65 kDa protein, Retinol isomerase

Organism: Mus musculus
EC: 3.1.1.64, 5.3.3.22
Specific function: Critical isomerohydrolase in the retinoid cycle involved in regeneration of 11-cis-retinal, the chromophore of rod and cone opsins. Catalyzes the cleavage and isomerization of all-trans-retinyl fatty acid esters to 11-cis-retinol which is further oxidized by 11-cis retinol dehydrogenase to 11-cis-retinal for use as visual chromophore (PubMed:15765048, PubMed:9843205, PubMed:23407971, PubMed:28500718). Essential for the production of 11-cis retinal for both rod and cone photoreceptors (PubMed:17251447). Also capable of catalyzing the isomerization of lutein to meso-zeaxanthin an eye-specific carotenoid. The soluble form binds vitamin A (all-trans-retinol), making it available for LRAT processing to all-trans-retinyl ester. The membrane form, palmitoylated by LRAT, binds all-trans-retinyl esters, making them available for IMH (isomerohydrolase) processing to all-cis-retinol. The soluble form is regenerated by transferring its palmitoyl groups onto 11-cis-retinol, a reaction catalyzed by LRAT (By similarity).
Domains: RPE65 (PF03055)

## Reactions
An all-trans-retinyl ester + Water = 11-cis-Retinol + a fatty acid (experimental data)
Retinyl ester + Water = 11-cis-Retinol + Fatty acid (experimental data; R08388)

## Pathways
Retinol metabolism (map00830)

## Gene Ontology
Biological process: regulation of gene expression; insulin receptor signaling pathway; detection of light stimulus involved in visual perception; retina homeostasis; retina morphogenesis in camera-type eye; zeaxanthin biosynthetic process; cellular response to electrical stimulus; circadian rhythm; neural retina development; retina development in camera-type eye; retinol metabolic process; visual perception; retinoid metabolic process; retinal metabolic process
Cellular component: membrane; nucleus; plasma membrane; cytoplasm; endoplasmic reticulum membrane; cell body
Molecular function: metal ion binding; oxidoreductase activity, acting on single donors with incorporation of molecular oxygen, incorporation of two atoms of oxygen; phosphatidylcholine binding; all-trans-retinyl-ester hydrolase, 11-cis retinol forming activity; all-trans-retinyl-palmitate hydrolase, 11-cis retinol forming activity; retinol isomerase activity; retinal isomerase activity; cardiolipin binding; phosphatidylserine binding; isomerase activity

## References
PMID 15489334, PMID 17251447, PMID 19468303, PMID 30628748, PMID 15765048, PMID 11740468, PMID 9843205, PMID 28500718, PMID 23407971, PMID 29659842